XMP biosynthesis via de novo pathway in Mycobacterium tuberculosis (strain CDC 1551 / Oshkosh)

Class: Purine metabolism

Sub-pathway: XMP from IMP
Step 1 of 1: Inosine-5'-monophosphate dehydrogenase, gene guaB (MT3519), UniProt P9WKI6, EC 1.1.1.205
  IMP + NAD(+) + H2O = XMP + NADH + H(+) [RHEA:11708]
  Cofactors: K(+)
  Evidence for the pathway: by sequence model
